MNXR148100: 1-phosphatidyl-D-myo-inositol inositolphosphohydrolase

Reaction: 1D-myo-inositol 1-phosphate + 2 H(+) + 1,2-Diacyl-sn-glycerol = 1-Phosphatidyl-D-myo-inositol + H2O
Mass and charge balanced.
Compounds:
- 1D-myo-inositol 1-phosphate (MNXM1364687; chebi:58433), C6H11O9P, charge -2, SMILES O=P([O-])([O-])O[C@@H]1[C@H](O)[C@H](O)[C@@H](O)[C@H](O)[C@H]1O
- H(+) (MNXM1; mnx:PROTON), H, charge 1, SMILES [H+]
- 1,2-Diacyl-sn-glycerol (MNXM738570; keggC:C00641), C5H6O5*2, charge 0, SMILES [*]C(=O)OCC(CO)OC([*])=O
- 1-Phosphatidyl-D-myo-inositol (MNXM730330; keggC:C01194), C11H17O13P*2, charge 0, SMILES [*]C(=O)OCC(COP(=O)(O)O[C@@H]1[C@H](O)[C@H](O)[C@@H](O)[C@H](O)[C@H]1O)OC([*])=O
- H2O (WATER; mnx:WATER), H2O, charge 0, SMILES [H]O[H]
EC numbers: 3.1.4.11 (phosphoinositide phospholipase C); 3.1.4.3 (phospholipase C); 4.6.1.13 (phosphatidylinositol diacylglycerol-lyase)

The same reaction in each source database:
- KEGG R03332 (1-phosphatidyl-D-myo-inositol inositolphosphohydrolase): 1-Phosphatidyl-D-myo-inositol + H2O <=> Inositol 1-phosphate + 1,2-Diacyl-sn-glycerol
